Pathway figure: Cmah deficiency may lead to age-related hearing loss by influencing miRNA-PPAR mediated signaling pathway
Paper: Cmah deficiency may lead to age-related hearing loss by influencing miRNA-PPAR mediated signaling pathway. Juhong Zhang, et al. PeerJ. 2019;7:e6856. PMC6526899, Figure 4
Possible Homo sapiens genes, matched automatically to the figure's text: SLC25A20, ECH1, DBT, ETFA, IDH3G, MRPS28, ALDH6A1, PCCB, MRPL42, MRPL12, ALDH3A1, PCCA, FH, PTCD3, ITIH4, KNG1, HSPE1, MRPL30, MRPL9, OLA1, IDH1, MRPS15, OAS2, DHX58, MX2, RTP4, CPT2, MRPL20

Caption: The red and green nodes represent the upregulated and downregulated genes, respectively.
